FAF2 (Fas associated factor family member 2)
Signalling relations curated in SPIKE. Organism: Homo sapiens.

Interacts with: RGS20 (Y2H) [PMID 17145710, 17353931]; HIF1A (IP) [PMID 18775313]